mycophenolic acid biosynthetic gene cluster (FunBGCs FBGC00090)

Organism: Penicillium brevicompactum NRRL864
Core enzymes: NR-PKS, PT (UbiA)

Genes, in cluster order
- MpaA' (AJG44379.1; 331 aa, -): UbiA-like prenyltransferase MpaA'
- MpaB' (AJG44380.1; 423 aa, +): ER-bound oxygenase MpaB'
- MpaC' (AJG44381.1; 2435 aa, -): polyketide synthase MpaC'
- MpaDE' (AJG44382.1; 853 aa, +): cytochrome P450 monooxygenase/hydrolase MpaDE'
- MpaF' (AJG44383.1; 548 aa, -): inosine-5'-monophosphate dehydrogenase MpaF'
- MpaG' (AJG44384.1; 398 aa, -): methyltransferase MpaG'
- MpaH' (AJG44385.1; 433 aa, -): acyl-CoA hydrolase MpaH'

References: PMID 25630520, doi:10.1002/cbic.201402600